Pathway figure: Role of the ATF/CREB family in the pathway involved in hepatic lipid metabolism
Paper: Regulation of Hepatic Metabolism and Cell Growth by the ATF/CREB Family of Transcription Factors. Aoyuan Cui, et al. Diabetes. 2021 Mar;70(3):653-664. PMC7897342, F2
Text mining of the figure suggests these Homo sapiens genes: ATF6, FAS, EIF2A, SIRT1, ATF4, TG, CPT1A, FGF21, PPARA, APOA2, APOA4, CREBZF, SPHK2

Caption: Overview of the role of the ATF/CREB family in the pathway involved in hepatic lipid metabolism. The ATF/CREB family members transduce various nutrient and energy signals into the nucleus and modulate hepatic lipid metabolism via regulating expression of key enzymes and regulators involved in lipogenesis, fatty acid oxidation, and lipoprotein metabolism. ATF4 is activated by the PERK-eIF2α axis of the ER stress response. ATF4 increases lipogenesis via promoting expression of SREBP-1c and PPARγ, the key transcription factors involved in lipid synthesis. ATF4 activates fatty acid oxidation via stimulating the expression of FGF21 and Sphk2. ATF6 is stimulated by nutrient overload and translocates into the nucleus to suppress expression of SREBP-1c, PPARγ, and SREBP-2, which control lipid synthesis. In cooperation with PPARα, ATF6 also elevates fatty acid oxidation by enhancing CPT1α and FGF21. Upon acetylation and activation by PCAF, CREBH associates with LXR to induce expression of Fsp27β, leading to increased hepatic lipid accumulation. CREBH elevates expression of CPT1α and FGF21 to enhance hepatic fatty acid oxidation interacting with PPARα. Moreover, CREBH lowers plasma lipid levels and maintains lipoprotein homeostasis by upregulating expression of Apoa2, Apoa4, and Apoa5. CREBZF couples the insulin signal to promote the cleavage and expression of SREBP-1c via interacting with ATF4, thereby stimulating de novo lipogenesis. Ac-CoA, acetyl-CoA; ACC, acetyl-CoA carboxylase; CPT1α, carnitine palmitoyltransferase 1α; eIF2α, eukaryotic translation initiation factor 2α; FFA, free fatty acid; FGF21, fibroblast growth factor 21; Fsp27β, fat-specific protein 27β; PCAF, p300-CBP–associated factor; PERK, protein kinase R-like ER kinase; PPARα, peroxisome proliferator–activated receptor α; PPARγ, peroxisome proliferator–activated receptor γ; SCD1, stearoyl-CoA desaturase 1; Sphk2, sphingosine kinase; TG, triglyceride.
